Organism: Homo sapiens
Source: CORUM
Cell line: cortical and hippocampal homogenates
Purification: pull down; western blot
Reference: PMID 29261717

Subunits (2):
- CHRNA7 (cholinergic receptor nicotinic alpha 7 subunit): Neuronal acetylcholine receptor subunit alpha-7
- GRIN2A (glutamate ionotropic receptor NMDA type subunit 2A): Glutamate receptor ionotropic, NMDA 2A

Complex: CHRNA7-GRIN2A complex
alpha7 nicotinic acetylcholine receptors (nAChRs) and N-methyl-D-aspartate receptors (NMDARs) are key mediators of central cholinergic and glutamatergic neurotransmission, respectively.
Functions: NMDA glutamate receptor activity; synaptic transmission, cholinergic; synaptic transmission, glutamatergic
Drugs: Both memantine and ketamine inhibit NMDARs by occupying the NMDAR's ion channel and occluding current flow. Both drugs are open channel blockers: when the channel is closed, the drugs have little or no ability to enter an unblocked channel or to unbind after blocking the channel. Both drugs exhibit voltage dependence, entering the channel more quickly, leaving the channel more slowly, and inhibiting more effectively as a cell's membrane potential is hyperpolarized (PMID: 25462293).
